Organism: Mus musculus
Source: MitoCarta3.0 (Rath et al. 2021, PMID:33174596)

Members (24):
- Triap1 (TP53 regulated inhibitor of apoptosis 1): (intermembrane space)
- Akr1b7 (aldo-keto reductase family 1, member B7)
- Sptlc2 (serine palmitoyltransferase, long chain base subunit 2): (membrane)
- Prelid3a (PRELI domain containing 3A): (intermembrane space)
- Prdx6 (peroxiredoxin 6)
- Gpat2 (glycerol-3-phosphate acyltransferase 2, mitochondrial): (outer membrane)
- Pnpla8 (patatin-like phospholipase domain containing 8): (inner membrane)
- Chpt1 (choline phosphotransferase 1): (inner membrane)
- Osbpl1a (oxysterol binding protein-like 1A)
- Ptpmt1 (protein tyrosine phosphatase, mitochondrial 1): (inner membrane)
- Agpat5 (1-acylglycerol-3-phosphate O-acyltransferase 5): (outer membrane)
- Prelid1 (PRELI domain containing 1): (intermembrane space)
- Agk (acylglycerol kinase): (inner membrane)
- Sphk2 (sphingosine kinase 2): (inner membrane)
- Pisd (phosphatidylserine decarboxylase): (inner membrane)
- Lactb (lactamase, beta): (intermembrane space)
- Tamm41 (TAM41 mitochondrial translocator assembly and maintenance homolog): (inner membrane)
- Pgs1 (phosphatidylglycerophosphate synthase 1): (inner membrane)
- Acp6 (acid phosphatase 6, lysophosphatidic): (intermembrane space)
- Gpam (glycerol-3-phosphate acyltransferase, mitochondrial): (membrane)
- Serac1 (serine active site containing 1): (outer membrane)
- Stard7 (StAR related lipid transfer domain containing 7): (intermembrane space)
- Agpat4 (1-acylglycerol-3-phosphate O-acyltransferase 4): (outer membrane)
- Prelid3b (PRELI domain containing 3B): (intermembrane space)

Mitochondrial pathway: Phospholipid metabolism
Parent terms: is a Lipid metabolism
